Acetylcholine-activated potassium channel (IKACh)

Organism: Homo sapiens

Transport
Potassium: Cardiomyocyte, Cytosol => Extracellular Space; transporter in Cardiomyocyte, Cell Membrane

Subunits
G protein-activated inward rectifier potassium channel 1 (KCNJ3, UniProt P48549). This potassium channel is controlled by G proteins. Inward rectifier potassium channels are characterized by a greater tendency to allow potassium to flow into the cell rather than out of it. Their voltage dependence is regulated by the concentration of extracellular potassium; as external potassium is raised, the voltage range of the channel opening shifts to more positive voltages. The inward rectification is mainly due to the blockage of outward current by internal magnesium. This receptor plays a crucial role in regulating the heartbeat
G protein-activated inward rectifier potassium channel 4 (KCNJ5, UniProt P48544). This potassium channel is controlled by G proteins. Inward rectifier potassium channels are characterized by a greater tendency to allow potassium to flow into the cell rather than out of it. Their voltage dependence is regulated by the concentration of extracellular potassium; as external potassium is raised, the voltage range of the channel opening shifts to more positive voltages. The inward rectification is mainly due to the blockage of outward current by internal magnesium. Can be blocked by external barium